# TREM1
Organism: Homo sapiens
Protein name: Triggering receptor expressed on myeloid cells 1

Ligands in cell-cell communication lists:
- PGLYRP1 (Peptidoglycan recognition protein 1): listed by ConnectomeDB2025, LIANA consensus, NicheNet v1, NicheNet v2, connectomeDB2020; secreted ligand; predicted; PMID 25595774
- CIRBP (Cold-inducible RNA-binding protein): listed by ConnectomeDB2025, LIANA consensus, connectomeDB2020; secreted ligand; inferred from the human pair; PMID 32027618, 32506691
- TYROBP (TYRO protein tyrosine kinase-binding protein): listed by Cellinker (via LIANA), LRdb, NicheNet v2; PMID 18192027
- HMGB1 (High mobility group protein B1): listed by ConnectomeDB2025; PMID 38203798